Pathway figure: The proposed mechanism of action of MDH1 acetylation during adipogenic differentiation
Paper: Acetylation of malate dehydrogenase 1 promotes adipogenic differentiation via activating its enzymatic activity. Eun Young Kim, et al. J Lipid Res. 2012 Sep;53(9):1864-1876. PMC3413227, F6

Caption: The proposed mechanism of action of MDH1 acetylation during adipogenic differentiation. 1: Glucose enters the glycolytic pathway to generate pyruvate. Pyruvate is converted to acetyl-CoA in mitochondria. 2: The citrate is transported to the cytoplasm by the citrate shuttle. 3: The cytoplasmic citrate disintegrates into acetyl-CoA and oxaloacetate in the cytoplasm. This reaction provides the cytoplasmic acetyl-CoA used for fatty acid synthesis. Cytoplasmic oxaloacetate is converted to malate by MDH1, and the malate then rejoins the glycolytic pathway in a pyruvate form. The citrate shuttle produces two NADPH molecules per cycle. 4: The acetylation of MDH1 increases its enzymatic activity. 5: Activated MDH1 promotes the citrate shuttle that provides acetyl-CoA and NADPH for fatty acid synthesis. It is suggested that the acetylation of MDH1 occurs only when the cytoplasmic level of acetyl-CoA is increased above a certain level as a result of exposure to an excess energy source. Therefore, the acetylation of MDH1 functions as the cross-talk mechanism between the intracellular energy level and adipogenesis.
